Reaction: Reduced glutathione + 2,4-Dimethylphenylglyoxal <-> 2,4-Dimethyl-S-mandelylglutathione (SABIO-RK)

Rattus norvegicus: lactoylglutathione lyase (EC 4.4.1.5), Glo1 (Q6P7Q4). Source: Purification and kinetic study of glyoxalase-I from rat liver, erythrocytes, brain and kidney (PMID 953039).
  2,4-Dimethylphenylglyoxal + Reduced glutathione => 2,4-Dimethyl-S-mandelylglutathione; tissue liver; rate law Michaelis-Menten; pH 7, 25 °C; concentration(2,4-Dimethylphenylglyoxal) 0 to 0.003 M, concentration(Reduced glutathione) 0.003 M, Km(2,4-Dimethylphenylglyoxal) 7e-05 M, Vmax 0.02948 mol s^-1 g^-1
  2,4-Dimethylphenylglyoxal + Reduced glutathione => 2,4-Dimethyl-S-mandelylglutathione; tissue erythrocyte; rate law Michaelis-Menten; pH 7, 25 °C; Km(2,4-Dimethylphenylglyoxal) 7e-05 M, concentration(2,4-Dimethylphenylglyoxal) 0 to 0.003 M, concentration(Reduced glutathione) 0.003 M, Vmax 0.07245 mol s^-1 g^-1